Organism: Mus musculus
Source: CORUM
Purification: coimmunoprecipitation
Reference: PMID 10436176

Subunits (14):
- Psmb8 (proteasome (prosome, macropain) subunit, beta type 8 (large multifunctional peptidase 7)): Proteasome subunit beta type-8
- Psmb10 (proteasome (prosome, macropain) subunit, beta type 10): Proteasome subunit beta type-10
- Psma1 (proteasome subunit alpha 1): Proteasome subunit alpha type-1
- Psma7 (proteasome subunit alpha 7): Proteasome subunit alpha type-7
- Psmb3 (proteasome (prosome, macropain) subunit, beta type 3): Proteasome subunit beta type-3
- Psmb4 (proteasome (prosome, macropain) subunit, beta type 4): Proteasome subunit beta type-4
- Psmb1 (proteasome (prosome, macropain) subunit, beta type 1): Proteasome subunit beta type-1
- Psma2 (proteasome subunit alpha 2): Proteasome subunit alpha type-2
- Psmb2 (proteasome (prosome, macropain) subunit, beta type 2): Proteasome subunit beta type-2
- Psmb9 (proteasome (prosome, macropain) subunit, beta type 9 (large multifunctional peptidase 2)): Proteasome subunit beta type-9
- Psma4 (proteasome subunit alpha 4): Proteasome subunit alpha type-4
- Psma6 (proteasome subunit alpha 6): Proteasome subunit alpha type-6
- Psma5 (proteasome subunit alpha 5): Proteasome subunit alpha type-5
- Psma3 (proteasome subunit alpha 3): Proteasome subunit alpha type-3

Complex: Immunoproteasome
The proteasome is an essential component of the ATP-dependent proteolytic pathway in eukaryotic cells and is responsible for the degradation of most cellular proteins (for reviews see PMID:8811196 and PMID:10872471). It contains a barrel-shaped proteolytic core complex (the 20S proteasome), and is capped at one or both ends by regulatory complexes like the 19S complex (PMID:11812135), modulator (PMID:8621709), PA28 (PMID:9325261) and PA28gamma (PMID:9325261). Interferon-gamma (IFN-gamma) alters the peptide-degrading specificity of proteasomes and produces an immunoproteasome responsible for accelerated processing of nonself endogenous antigens by inducing the replacement of subunits Psmb5, Psmb6 and Psmb7 by Psmb8, Psmb9 and Psmb10, respectively.
Synonyms: 20S immunoproteasome; proteasome
Functions: protein processing; proteasome-mediated ubiquitin-dependent protein catabolic process; ubiquitin-dependent protein catabolic process; response to stress; antigen processing and presentation; cytoplasm; nucleus
